Ubiquinone and other terpenoid-quinone biosynthesis in Geobacillus icigianus
Subsystem of Kulyashov2020 - Genome-Scale Metabolic Model for Geobacillus icigianus (BioModels BIOMD0000001091), a genome-scale metabolic model of Geobacillus icigianus. It holds 15 reactions and 16 genes.
The model assigns no subsystems; reactions are grouped by the KEGG pathway of their KEGG reaction, so a group may be only a fragment of its pathway.

1. rxn04673 (R06858), EC 2.5.1.-
   1-4-Dihydroxy-2-naphthoate + Phytyl diphosphate -> CO2 + Demethylphylloquinone + 2 H+ + PPi  (cytosol)
   Genes: KFX35901.1
   Rhea 47743; KEGG R06858; MetaNetX MNXR110597

2. L-tyrosine:2-oxoglutarate aminotransferase (ARO9_2), EC 2.6.1.9, 2.6.1.1, 2.6.1.57, 2.6.1.5
   2-Oxoglutarate + L-Tyrosine <-> p-hydroxyphenylpyruvate + L-Glutamate  (cytosol)
   Genes: (KFX34161.1 and EP10_07505) or (KFX32681.1 and EP10_12380)
   Rhea 15096; KEGG R00734; MetaNetX MNXR105000

3. chorismate hydroxymutase (ICHORSi), EC 5.4.4.2, 5.4.99.6
   Chorismate <-> Isochorismate  (cytosol)
   Genes: EP10_02575 or (KFX35900.1 and EP10_02575) or (KFX35900.1 and EP10_02575)
   Rhea 18988; KEGG R01717; MetaNetX MNXR100784

4. 2-succinyl-5-enolpyruvyl-6-hydroxy-3-cyclohexene-1-carboxylate synthase (R08165), EC 2.2.1.9
   2-Oxoglutarate + H+ + Isochorismate -> 2-Succinyl-5-enolpyruvyl-6-hydroxy-3-cyclohexene-1-carboxylate + CO2  (cytosol)
   Genes: EP10_02570
   Rhea 25594, 25596; KEGG R08165; MetaNetX MNXR115179, MNXR104329

5. 2-succinyl-6-hydroxy-2,4-cyclohexadiene-1-carboxylate synthase (R08166), EC 4.2.99.20
   2-Succinyl-5-enolpyruvyl-6-hydroxy-3-cyclohexene-1-carboxylate -> SHCHC + Pyruvate  (cytosol)
   Genes: EP10_02565
   Rhea 25598, 25600; KEGG R08166; MetaNetX MNXR122756, MNXR111742

6. (1R,6R)-6-hydroxy-2-succinylcyclohexa-2,4-diene-1-carboxylate hydrolyase (2-succinylbenzoate-forming) (R04031), EC 4.2.1.113
   SHCHC -> H2O + Succinylbenzoate  (cytosol)
   Genes: EP10_03165 and KFX35687.1
   Rhea 10197, 10199; KEGG R04031; MetaNetX MNXR108605

7. O-Succinylbenzoate:CoA ligase (AMP-forming) (SUCBZL), EC 6.2.1.26
   ATP + CoA + Succinylbenzoate -> AMP + H+ + PPi + Succinylbenzoyl-CoA  (cytosol)
   Genes: KFX35896.1 and EP10_02555
   Rhea 17012, 17010; KEGG R04030; MetaNetX MNXR142014, MNXR104612

8. 4-(2-carboxyphenyl)-4-oxobutanoyl-CoA dehydratase (cyclizing) (R07263), EC 4.1.3.36
   H+ + Succinylbenzoyl-CoA -> 1,4-Dihydroxy-2-naphthoyl-CoA + H2O  (cytosol)
   Genes: EP10_02560 or (KFX33663.1 and EP10_08355)
   Rhea 26563, 26565; KEGG R07263; MetaNetX MNXR142124, MNXR110946

9. URFGTT, EC 2.1.1.201
   2-Octaprenyl-6-methoxy-1,4-benzoquinone + S-Adenosyl-L-methionine -> 2-Octaprenyl-3-methyl-6-methoxy-1,4-benzoquinone + S-Adenosyl-homocysteine + H+  (cytosol)
   Rhea 27775, 44755; KEGG R04990; MetaNetX MNXR105158

10. 2-Octaprenyl-3-methyl-6-methoxy-1,4-benzoquinone ,NADPH2:oxygen oxidoreductase (R06146), EC 1.14.13.-
   2-Octaprenyl-3-methyl-6-methoxy-1,4-benzoquinone + H+ + NADPH + O2 -> 2-Octaprenyl-3-methyl-5-hydroxy-6-methoxy-1,4-benzoquinone + H2O + NADP  (cytosol)
   KEGG R06146; MetaNetX MNXR110037

11. 3-demethylubiquinone-9 3-o-methyltransferase (R05614), EC 2.1.1.64
   2-Octaprenyl-3-methyl-5-hydroxy-6-methoxy-1,4-benzoquinone + S-Adenosyl-L-methionine -> S-Adenosyl-homocysteine + H+ + Ubiquinone-8  (cytosol)
   Rhea 28680; KEGG R05614; MetaNetX MNXR109714

12. chorismate pyruvate-lyase (4-hydroxybenzoate-forming) (TRP2_2), EC 4.1.3.40
   Chorismate -> 4-Hydroxybenzoate + Pyruvate  (cytosol)
   Rhea 16508, 16506; KEGG R01302; MetaNetX MNXR96711

13. all-trans-octaprenyl-diphosphate:4-hydroxybenzoate 3-octaprenyltransferase (HBZOPT), EC 2.5.1.-
   4-Hydroxybenzoate + Farnesylfarnesylgeraniol -> 3-Octaprenyl-4-hydroxybenzoate + H+ + PPi  (cytosol)
   Rhea 27783, 27785; KEGG R05615; MetaNetX MNXR100566

14. 3-octaprenyl-4-hydroxybenzoate carboxy-lyase (OPHBDC), EC 4.1.1.-
   3-Octaprenyl-4-hydroxybenzoate + H+ -> 2-Octaprenylphenol + CO2  (cytosol)
   Rhea 27781, 27779; KEGG R04986; MetaNetX MNXR102201

15. S-adenosyl-L-methionine:3-(all-trans-octaprenyl)benzene-1,2-diol 2-O-methyltransferase (OHPHM), EC 2.1.1.222
   2-Octaprenyl-6-hydroxyphenol + S-Adenosyl-L-methionine -> 2-Octaprenyl-6-methoxyphenol + S-Adenosyl-homocysteine + H+  (cytosol)
   Rhea 27773, 27771; KEGG R04988; MetaNetX MNXR102170